Lectin pathway of complement activation

Organism: Homo sapiens
Source: Reactome R-HSA-166662; GO: complement activation, lectin pathway (GO:0001867)

Activation of the lectin pathway (LP) is initiated by Mannose-binding lectin (MBL), the hetero-complex CL-LK formed from COLEC11 (Collectin liver 1, CL-L1) and COLEC10 (Collectin kidney 1, CL-K1), and the ficolins (FCN1, FCN2, FCN3). All are Ca-dependent (C-type) lectins that initiate the complement cascade after binding to specific carbohydrate patterns on the target cell surface. All form trimers and larger oligomers (Jensen et al. 2005, Dommett et al. 2006, Garlatti et al. 2010). MBL and ficolins circulate in plasma as complexes with homodimers of MBL-associated serine proteases (MASP) (Fujita et al. 2004, Hajela et al. 2002). MASP1, MASP2 and MASP3 have all been reported to mediate complement activation. Upon binding of human lectin to the target surface, the complex of lectin:MASP undergoes conformational changes that result in MASP cleavage and activation (Matsushita M et al. 2000, Fujita et al. 2004). Active MASP2 cleaves C4 to generate C4a and C4b. C4b binds to the target cell surface via its thioester bond, then binds circulating C2 (Law and Dodds 1997). Bound C2 is cleaved by MASP2 to yield the C3 convertase C4b:C2a. The active form of MASP1 was reported to cleave C2 in a manner similar to MASP2 (Matsushita et al. 2000, Chen & Wallis 2004). MASP1 can cleave proenzyme MASP2, leading to complement activation (Heja et al. 2012). MASP1 can also cleave fibrinogen to yield fibrinopeptide B, and activates factor XIII. MASP1 may have a role in removal of 'dead C3', i.e. C3(H2O) (Hajela et al. 2002). In addition to MASP1 to 3, two alternatively-slpiced forms of MASP1 (MAp44) and MASP2 (sMAP) have been implicated in complement cascade signaling (Takahashi et al. 1999, Degn et al. 2010). The functions of MASP3, sMAP and MAp44 in the lectin pathway remain to be clarified.
Evidence (PubMed): 12396008, 20673767, 15199963, 20375619, 11532276, 10330290, 15728497, 22691502, 15060079, 16948640, 15653690, 9041627, 10946292

Parent pathway: Creation of C4 and C2 activators
Contains the pathways:
- Ficolins bind to repetitive carbohydrate structures on the target cell surface

Steps in order:

Step 1: MBL binds to repetitive carbohydrate structures on the surfaces of viruses, bacteria, fungi, and protozoa
Reaction: 4 Ca2+ [extracellular region] + MBL2 dodecamer:MASP1 dimer:MASP2-1 dimer [extracellular region] + Bacterial mannose surface pattern [plasma membrane] -> MBL2 dodecamer:MASP1 dimer:MASP2-1 dimer:Bacterial mannose surface pattern:4xCa2+ [plasma membrane]
The MBL polypeptide chain consists of a short N-terminal cysteine-rich region, a collagen-like region comprising 19 Gly-X-Y triplets, a 34-residue hydrophobic stretch, and a C-terminal C-type lectin domain. MBL monomers associate via their cysteine-rich and collagen-like regions to form homotrimers, and these in turn associate into oligomers. The predominant oligomers found in human serum contain three (MBL-I) or four (MBL-II) homotrimers (Fujita et al. 2004, Teillet et al. 2005). Extracellular MBL oligomers circulate as complexes with MASP1/2. In the presence of Ca2+, the carbohydrate recognition domain (CRD) of MBL binds carbohydrates with 3- and 4- OH groups in the pyranose ring, such as mannose and N-acetyl-D-glucosamine. Such motifs occur on the surfaces of viruses, bacteria, fungi and protozoa. The affinity of any one MBL binding site for a carbohydrate ligand is low, but interaction between multiple binding sites on an MBL oligomer and repetitive carbohydrate motifs on a target cell surface allow high-avidity binding. The specificity of the MBL binding site (it does not bind glucose or sialic acid) and the requirement for a repeated target motif may account for the failure of MBL to bind human glycoproteins under normal conditions (Petersen et al. 2001). This reaction in particular represents the interaction of MBL with bacterial mannose repeats.
Where:
  MBL2 dodecamer:MASP1 dimer:MASP2-1 dimer = complex of MBL2 dodecamer, MASP2-1 dimer, MASP1 dimer
  MBL2 dodecamer = complex of 4 MBL2 trimer
  MBL2 trimer = complex of 3 MBL2
  MASP2-1 dimer = complex of 2 MASP2-1
  MASP1 dimer = complex of 2 MASP1(20-699)
  MBL2 dodecamer:MASP1 dimer:MASP2-1 dimer:Bacterial mannose surface pattern:4xCa2+ = complex of 4 Ca2+, MBL2 dodecamer:MASP1 dimer:MASP2-1 dimer, Bacterial mannose surface pattern
Evidence (PubMed): 15199963, 11532276, 10639434, 15728497
Next: step 3

Step 2: CL-LK binds carbohydrates on target cell surface
Reaction: 4 Ca2+ [extracellular region] + CL-LK:MASP1 dimer:MASP2 dimer [extracellular region] + Bacterial mannose surface pattern [plasma membrane] -> CL-LK:MASP1 dimer:MASP2 dimer:Bacterial mannose surface pattern:4xCa2+ [plasma membrane]
Collectin kidney 1 (CL-K1, CL-11, COLEC11) (Keshi et al. 2006) forms disulfide-bridged stable heteromers with collectin liver 1 (CL-L1, COLEC10) (Otahani et al. 1999), with a ratio of one COLEC10 to two COLEC11 polypeptide chains. The majority of plasma COLEC11 was found in complex with COLEC10 (Henriksen et al. 2013). The resulting COLEC10:2xCOLEC11 heterocomplex, termred CL-LK, contains multiple Ca2+ -dependent carbohydrate-recognition domains (CRDs) and collagen-like regions, which allow high-avidity binding (KD ~10-9 M) to target cell surface carbohydrate patterns (Bajic et al. 2015); COLEC11 recognizes L-fucose and D-mannose and the disaccharide D-mannose(alpha1-2)-D-mannose (Keshi et al. 2006, Hansen et al. 2010, Selman & Hansen 2012, ). CL-LK can bind mannose-rich patterns on M. tuberculosis (Troegeler et al. 2015). The CL-LK complex was able to bind mannan-binding lectin-associated serine proteases (MASPs) in vitro with affinities in the nM range, and was associated with MASP1/3 and MASP2 in plasma. Upon binding to mannan or DNA in the presence of MASP2, the COLEC10:COLEC11 complex mediated deposition of C4b (Henriksen et al. 2013). Polymorphisms in the COLEC11 gene cause 3MC syndrome (Rooryck et al. 2011).
Where:
  CL-LK:MASP1 dimer:MASP2 dimer = complex of MASP2-1 dimer, MASP1 dimer, CL-LK
  CL-LK = complex of 2 COLEC11, COLEC10
  CL-LK:MASP1 dimer:MASP2 dimer:Bacterial mannose surface pattern:4xCa2+ = complex of 4 Ca2+, CL-LK:MASP1 dimer:MASP2 dimer, Bacterial mannose surface pattern
Evidence (PubMed): 17179669, 26173080, 25912189, 20956340, 10224141, 26489954, 27782323, 24174618, 22475410, 21258343
Next: step 3

Step 3: Activation of MASPs
Reaction: MBL2,FCN:MASPs:carbohydrate patterns -> MBL2,FCN:activated MASPs:carbohydrate patterns
Compartment: extracellular region
MBL or ficolins binding to carbohydrates on the target surface results in conformational changes in the lectin:MASPs complex. It in turn promotes a cleavage of proenzyme form of MASP between the CCP2 and the serine protease domains, which results in the generation of the active form. The active form of MASP-2 is able to cleave C4 and C2 to generate the C3 convertase (Vorup-Jensen T et al. 2000; Chen CB and Wallis R 2004). The active form of MASP-1 was shown to facilitate the complement activation by either direct cleavage of complex-bound MASP-2 or cleavage of C2 bound to C4 (Matsushita M et al. 2000; Heja D et al. 2012).
Where:
  MBL2,FCN:MASPs:carbohydrate patterns = any of FCN1 ligands:FCN1 dodecamer:MASP1 dimer:MASP2-1 dimer:4xCa2+, FCN2 ligands:FCN2 dodecamer:MASP1 dimer:MASP2-1 dimer:4xCa2+, FCN3 ligands:FCN3 multimer:MASP1 dimer:MASP2 dimer:4xCa2+, MBL2 dodecamer:MASP1 dimer:MASP2-1 dimer:Bacterial mannose surface pattern:4xCa2+, S3:M:E:encapsidated SARS-CoV-2 genomic RNA: 7a:O-glycosyl 3a tetramer:MBL2 dodecamer:MASP1 dimer:MASP2-1 dimer:Ca2+
  FCN1 ligands:FCN1 dodecamer:MASP1 dimer:MASP2-1 dimer:4xCa2+ = complex of 4 Ca2+, FCN1 dodecamer:MASP1 dimer:MASP2-1 dimer, FCN1 ligands
  FCN1 dodecamer:MASP1 dimer:MASP2-1 dimer = complex of MASP2-1 dimer, MASP1 dimer, FCN1 dodecamer
  FCN1 dodecamer = complex of 4 FCN1 trimer
  FCN1 trimer = complex of 3 FCN1
  FCN1 ligands = any of N-acetyl-D-glucosamine, GalNAc, Sialic acid
  N-acetyl-D-glucosamine = N-acetyl-beta-D-glucosamine
  GalNAc = N-acetyl-alpha-D-galactosamine
  Sialic acid = 9-O-acetylneuraminic acid
  FCN2 ligands:FCN2 dodecamer:MASP1 dimer:MASP2-1 dimer:4xCa2+ = complex of 4 Ca2+, FCN2 dodecamer:MASP1 dimer:MASP2-1 dimer, FCN2 ligands
  FCN2 dodecamer:MASP1 dimer:MASP2-1 dimer = complex of MASP2-1 dimer, MASP1 dimer, FCN2 dodecamer
  FCN2 dodecamer = complex of 4 FCN2 trimer
  FCN2 trimer = complex of 3 FCN2
  FCN2 ligands = any of N-acetyl-D-glucosamine, 1,3-beta-D-glucan, Lipoteichoic acid, GalNAc
  FCN3 ligands:FCN3 multimer:MASP1 dimer:MASP2 dimer:4xCa2+ = complex of 4 Ca2+, FCN3 oligomer:MASP1 dimer:MASP2-1 dimer, FCN3 ligands
  FCN3 oligomer:MASP1 dimer:MASP2-1 dimer = complex of MASP2-1 dimer, MASP1 dimer, FCN3 oligomer
  FCN3 oligomer = complex of 6 FCN3 trimer
  FCN3 trimer = complex of 3 FCN3
  FCN3 ligands = any of N-acetyl-D-glucosamine, D-fucose
  S3:M:E:encapsidated SARS-CoV-2 genomic RNA: 7a:O-glycosyl 3a tetramer:MBL2 dodecamer:MASP1 dimer:MASP2-1 dimer:Ca2+ = complex of Ca2+, MBL2 dodecamer:MASP1 dimer:MASP2-1 dimer, S3:M:E:encapsidated SARS-CoV-2 genomic RNA: 7a:O-glycosyl 3a tetramer
  S3:M:E:encapsidated SARS-CoV-2 genomic RNA: 7a:O-glycosyl 3a tetramer = complex of S3:M lattice:E protein, 7a:O-glycosyl 3a tetramer, encapsidated SARS-CoV-2 genomic RNA
  S3:M lattice:E protein = complex of 75 fully glycosylated Spike trimer, M lattice, 3 Ub-3xPalmC-E pentamer
  fully glycosylated Spike trimer = complex of 3 fully glycosylated Spike
  fully glycosylated Spike: with N4-(N-acetylamino)glucosyl-L-asparagine at 1074, N4-(N-acetylamino)glucosyl-L-asparagine at 122, N4-(N-acetylamino)glucosyl-L-asparagine at 603, N4-(N-acetylamino)glucosyl-L-asparagine at 61, N4-(N-acetylamino)glucosyl-L-asparagine at 709, N4-(N-acetylamino)glucosyl-L-asparagine at 717, N4-(N-acetylamino)glucosyl-L-asparagine at 801, N4-(N-acetylamino)glucosyl-L-asparagine at 234, palmitoylated-L-cysteine, N4-(N-acetylamino)glucosyl-L-asparagine at 1098, N4-(N-acetylamino)glucosyl-L-asparagine at 1134, N4-(N-acetylamino)glucosyl-L-asparagine at 1173, N4-(N-acetylamino)glucosyl-L-asparagine at 149, N4-(N-acetylamino)glucosyl-L-asparagine at 165, N4-(N-acetylamino)glucosyl-L-asparagine at 17, N4-(N-acetylamino)glucosyl-L-asparagine at 282, N4-(N-acetylamino)glucosyl-L-asparagine at 331, N4-(N-acetylamino)glucosyl-L-asparagine at 343, N4-(N-acetylamino)glucosyl-L-asparagine at 616, N4-(N-acetylamino)glucosyl-L-asparagine at 657, N4-(N-acetylamino)glucosyl-L-asparagine at 74, N4-(N-acetylamino)glucosyl-L-asparagine at 1158, N4-(N-acetylamino)glucosyl-L-asparagine at 1194
  M lattice = complex of 600 M(1-221), 600 N-glycan M {N-glycosylated residue at 5}
  Ub-3xPalmC-E pentamer = complex of 5 Ub-3xPalmC-E
  Ub-3xPalmC-E: with palmitoylated-L-cysteine at 40, palmitoylated-L-cysteine at 43, palmitoylated-L-cysteine at 44, ubiquitinylated lysine at 63
  7a:O-glycosyl 3a tetramer = complex of 7a, O-glycosyl 3a tetramer
  O-glycosyl 3a tetramer = complex of 4 O-glycosyl 3a
  O-glycosyl 3a: with O-glycosyl-L-threonine
  encapsidated SARS-CoV-2 genomic RNA = complex of m7G(5')pppAm-capped, polyadenylated SARS-CoV-2 genomic RNA (plus strand) (MN908947.3), 150 N dimer
  m7G(5')pppAm-capped, polyadenylated SARS-CoV-2 genomic RNA (plus strand) (MN908947.3): with 5'-end (N7-methyl 5'-triphospho-guanosine)-(2'-O-methyl-adenosine)(2−) residue at 1, Poly(A) at 29903
  N dimer = complex of 2 SUMO1-K62-ADPr-p-11S,2T-metR95,177-N {adenosine diphosphoribosyl (ADP-ribosyl) modified residue, O-phospho-L-serine at 188, O-phospho-L-serine at 206, O-phospho-L-serine at 176, O-phospho-L-serine at 180, O-phospho-L-serine at 184, O-phospho-L-serine at 194, O-phospho-L-threonine at 198, O-phospho-L-serine at 202, O-phospho-L-serine at 201, O-phospho-L-threonine at 205, O-phospho-L-serine at 23, O-phospho-L-serine at 79, O-phospho-L-serine at 183, omega-N-methyl-L-arginine at 95, omega-N-methyl-L-arginine at 177, sumoylated lysine at 61}
  MBL2,FCN:activated MASPs:carbohydrate patterns = any of Ficolin-1:activated MASP-1:activated MASP-2:Ca2+:ficolin ligand, Ficolin-2:activated MASP-1:activated MASP-2:Ca2+:ficolin ligand, Ficolin-3:activated MASP-1:activated MASP-2:Ca2+:ficolin ligand, MBL:activated MASPs:mannose-based carbohydrates, MBL:activated MASPs:SARS CoV-2 mannose-based carbohydrates
  Ficolin-1:activated MASP-1:activated MASP-2:Ca2+:ficolin ligand = complex of 4 Ca2+, 2 Activated MASP2-1, FCN1 dodecamer, FCN1 ligands, 2 Activated MASP1
  Activated MASP2-1 = complex of MASP2-1(445-686), MASP2 A chain
  Activated MASP1 = complex of MASP1(20-448), MASP1(449-699)
  Ficolin-2:activated MASP-1:activated MASP-2:Ca2+:ficolin ligand = complex of 4 Ca2+, 2 Activated MASP2-1, FCN2 dodecamer, FCN2 ligands, 2 Activated MASP1
  Ficolin-3:activated MASP-1:activated MASP-2:Ca2+:ficolin ligand = complex of 4 Ca2+, 2 Activated MASP2-1, FCN3 ligands, 2 Activated MASP1, FCN3 oligomer
  MBL:activated MASPs:mannose-based carbohydrates = complex of 4 Ca2+, MBL2 dodecamer:2xActivated MASP1:2xActivated MASP2-1, Bacterial mannose surface pattern
  MBL2 dodecamer:2xActivated MASP1:2xActivated MASP2-1 = complex of MBL2 dodecamer, 2 Activated MASP2-1, 2 Activated MASP1
  MBL:activated MASPs:SARS CoV-2 mannose-based carbohydrates = complex of 4 Ca2+, MBL2 dodecamer:2xActivated MASP1:2xActivated MASP2-1, S3:M:E:encapsidated SARS-CoV-2 genomic RNA: 7a:O-glycosyl 3a tetramer
Evidence (PubMed): 15060079, 10925294, 10946292, 22691502
Follows, from another pathway: MBL2 binds SARS-CoV-2 S (in SARS-CoV-2 activates/modulates innate and adaptive immune responses); Ficolin-1 binds to molecular patterns on the target cell surface (in Ficolins bind to repetitive carbohydrate structures on the target cell surface); Ficolin-2 binds to molecular patterns on the target cell surface (in Ficolins bind to repetitive carbohydrate structures on the target cell surface); Ficolin-3 binds to molecular patterns on the target cell surface (in Ficolins bind to repetitive carbohydrate structures on the target cell surface)
Leads on, in another pathway, to: Conversion of C2 into C2a and C2b (in Initial triggering of complement); Conversion of C4 into C4a and C4b (in Initial triggering of complement)

Participating genes (sub-pathways included) (8): COLEC10, COLEC11, FCN1, FCN2, FCN3, MASP1, MASP2, MBL2
Severe acute respiratory syndrome coronavirus 2 genes: 3a, 7a, E, M, MN908947.3, N, S